COLEC10: pathway-derived functional interactions
Reactome functional interaction network. Organism: Homo sapiens.

- COLEC10 acts on [catalysis] C2, C4A, C4B.
- COLEC10 is functionally linked, without direction, to [same complex] COLEC11, MASP1, MASP2.